EC 3.4.14.11, Xaa-Pro dipeptidyl-peptidase (SABIO-RK enzyme)
Other names: X-prolyl dipeptidyl aminopeptidase; PepX; X-prolyl dipeptidyl peptidase; X-Pro dipeptidyl-peptidase
Class: Hydrolases > Acting on peptide bonds (peptide hydrolases) > Dipeptidyl-peptidases and tripeptidyl-peptidases

Reactions measured:
- H2O + Gly-Pro-4-Nitroanilide <-> 4-Nitroaniline + Gly-Pro